A KEGG ortholog group

## Functional classification
  KEGG Orthology (KO) > Brite Hierarchies > Protein families: genetic information processing > Transfer RNA biogenesis
  Enzymes > 2. Transferases > 2.1  Transferring one-carbon groups > 2.1.1  Methyltransferases > 2.1.1.204  this ortholog
  Transfer RNA biogenesis > Eukaryotic type > tRNA modification factors > Methyltransferases

This ortholog is tRNA (cytosine38-C5)-methyltransferase.
KEGG ortholog K15336
Symbol: TRDMT1, DNMT2
EC: 2.1.1.204

## Genes in model organisms
  Homo sapiens (human): TRDMT1
  Mus musculus (house mouse): Trdmt1
  Drosophila melanogaster (fruit fly): Mt2
  Arabidopsis thaliana (thale cress): DNMT2
  Rattus norvegicus (rat): Trdmt1
  Danio rerio (zebrafish): trdmt1
  Schizosaccharomyces pombe (fission yeast): pmt1
  Oryza sativa japonica (Japanese rice): 9268926

## Cross-references
  GO: 0016428

## References
  Jeltsch A et al. Two substrates are better than one: dual specificities for Dnmt2 methyltransferases. Trends Biochem Sci 31:306-8 (2006) doi:10.1016/j.tibs.2006.04.005
